Regulon: MalR2 regulon
Organism: Caldicellulosiruptor saccharolyticus DSM 8903
Source: RegPrecise 3
Regulator type: Transcription factor
Regulation mode: repressor
Size: 6 genes in 2 operons
Method: comparative genomics reconstruction; positions are relative to the first gene's start codon
Biological process: Maltose utilization; Maltodextrin utilization
Effector: Maltose
Regulator family: LacI
Regulator locus tag: Csac_1228
Regulog: MalR2 - Thermoanaerobacterales

Regulated operons:
Operon malF-malG-glgP1-malR2-malE
  Site: AAGAGCAAACGATTGCACAC at -46 (score 5.6)
  malF (Csac_0427): Maltose/maltodextrin ABC transporter, permease protein 1
  malG (Csac_0428): Maltose/maltodextrin ABC transporter, permease protein 2
  glgP1 (Csac_0429): Glycogen phosphorylase (EC 2.4.1.1)
  malR2 (Csac_0430): Maltose/maltodextrin utilization transcriptional regulator MalR, LacI family
  malE (Csac_0431): Maltose/maltodextrin ABC transporter, substrate binding protein
Operon amyB
  Site: TTATGCAAACATTTGCATTA at -93 (score 5.8)
  amyB (Csac_0426): Neopullulanase (EC 3.2.1.135)
